One subsystem of iCstrKCNa01FB23 (BioModels MODEL2304270005), a genome-scale metabolic model of Corynebacterium striatum: 12 reactions and 12 genes.

1. Acetylornithine deacetylase, EC 3.5.1.16
   N2-Acetyl-L-ornithine + H2O → Acetate + Ornithine  (cytosol)
   Genes: WP_086890682
   Rhea 15941, 15942; KEGG R00669; MetaNetX MNXR30607

2. Ornithine carbamoyltransferase, EC 2.1.3.3
   Carbamoyl phosphate + Ornithine ⇌ L-Citrulline + H+ + Phosphate  (cytosol)
   Genes: WP_086891338
   Rhea 19513, 19514; KEGG R01398; MetaNetX MNXR51003

3. Argininosuccinate synthase, EC 6.3.4.5
   L-Aspartate + ATP + L-Citrulline → AMP + N(omega)-(L-Arginino)succinate + H+ + Diphosphate  (cytosol)
   Genes: WP_086891340
   Rhea 10932, 10933; KEGG R01954; MetaNetX MNXR783

4. Argininosuccinate lyase, EC 4.3.2.1
   N(omega)-(L-Arginino)succinate ⇌ L-Arginine + Fumarate  (cytosol)
   Genes: WP_086891341
   Rhea 24020, 24021; KEGG R01086; MetaNetX MNXR782

5. Arginase, EC 3.5.3.1
   L-Arginine + H2O → Ornithine + Urea  (cytosol)
   Rhea 20569, 20570; KEGG R00551; MetaNetX MNXR30737

6. Ornithine transacetylase, EC 2.3.1.35
   N2-Acetyl-L-ornithine + L-Glutamate ⇌ N-Acetyl-L-glutamate + Ornithine  (cytosol)
   Genes: WP_086891335 or WP_086891966
   Rhea 15349, 15350; KEGG R02282; MetaNetX MNXR32051

7. Acetylglutamate kinase, EC 2.7.2.8
   N-Acetyl-L-glutamate + ATP → N-Acetyl-L-glutamyl 5-phosphate + ADP  (cytosol)
   Genes: WP_086891336
   Rhea 14629, 14630; KEGG R02649; MetaNetX MNXR382

8. N-acetyl-g-glutamyl-phosphate reductase, EC 1.2.1.38
   N-Acetyl-L-glutamate 5-semialdehyde + NADP+ + Phosphate ⇌ N-Acetyl-L-glutamyl 5-phosphate + H+ + NADPH  (cytosol)
   Genes: WP_086891334
   Rhea 21588, 21589; KEGG R03443; MetaNetX MNXR571

9. Acetylornithine transaminase, EC 2.6.1.11
   N2-Acetyl-L-ornithine + 2-Oxoglutarate ⇌ N-Acetyl-L-glutamate 5-semialdehyde + L-Glutamate  (cytosol)
   Genes: WP_086891337
   Rhea 18049, 18050; KEGG R02283; MetaNetX MNXR30610

10. N-acetylglutamate synthase, EC 2.3.1.1
   Acetyl-CoA + L-Glutamate → N-Acetyl-L-glutamate + CoA + H+  (cytosol)
   Genes: WP_086891335
   Rhea 24292, 24293; KEGG R00259; MetaNetX MNXR30582

11. L-alanine transaminase, EC 2.6.1.2
   2-Oxoglutarate + L-Alanine ⇌ L-Glutamate + Pyruvate  (cytosol)
   Genes: WP_086891642
   Rhea 19453, 19454; KEGG R00258; MetaNetX MNXR32635

12. Aspartate transaminase, EC 2.6.1.1
   2-Oxoglutarate + L-Aspartate ⇌ L-Glutamate + Oxaloacetate  (cytosol)
   Genes: WP_086890622 or WP_086891642 or WP_086891994
   Rhea 21824, 21825; KEGG R00355; MetaNetX MNXR32641

Subsystem: Arginine biosynthesis